Targeted therapeutic strategies against the NLRP3 inflammasome in NAFLD
TCM‐Guided Targeted Therapies Against NLRP3 Inflammasome in NAFLD. Yanxia Zhang, et al. Immun Inflamm Dis. 2026 Jun;14(6). PMC13275993, F1

Targeted therapeutic strategies against the NLRP3 inflammasome in NAFLD. This figure summarizes three major classes of therapeutic interventions targeting the NLRP3 inflammasome pathway: direct NLRP3 inhibitors (MCC950, CY‐09, and OLT1177) block inflammasome assembly by binding to the NACHT domain and inhibiting ATPase activity; upstream activator modulators suppress NLRP3 activation by scavenging ROS, disrupting the TXNIP–NLRP3 interaction, or activating AMPK to restore metabolic homeostasis; and downstream effector blockers target IL‑1β/IL‑18 signaling or caspase‑1 to attenuate inflammation and pyroptosis. Key cellular events—including mitochondrial damage (mtDNA and ROS release), ATP‑triggered danger signaling, and pyroptotic cell death—are also depicted as central triggers or consequences of NLRP3 activation. Abbreviations: AMPK, AMP‑activated protein kinase; ATP, adenosine triphosphate; DAMP, damage‑associated molecular pattern; IL, interleukin; mtDNA, mitochondrial DNA; NAFLD, non‑alcoholic fatty liver disease; NLRP3, nucleotide‑binding oligomerization domain‑like receptor family pyrin domain‑containing 3; ROS, reactive oxygen species; TXNIP, thioredoxin‑interacting protein

Text mining of the figure suggests these Homo sapiens genes: NLRP3, STS, PYCARD, ATP8A2, PRKAA1, PRKAA2, PRKAB1, PRKAB2, PRKAG1, PRKAG2, PRKAG3, IL1A, IL1B, IL18
